4-tert-octylcatechol
Danio rerio, Comparative Toxicogenomics Database, MeSH C120504

Interactions in context:
- 4-tert-octylcatechol inhibits the reaction [Dihydrotestosterone binds to SHBG protein] (PMID 18725242)
